A pathway curated in 680 organisms.

Sub-pathway: malonyl-CoA from acetyl-CoA
Step 1 of 1:
- Acetyl-coenzyme A carboxylase carboxyl transferase subunit alpha (EC 2.1.3.15), 460 proteins: N(6)-carboxybiotinyl-L-lysyl-[protein] + acetyl-CoA = N(6)-biotinyl-L-lysyl-[protein] + malonyl-CoA
- Acetyl-coenzyme A carboxylase carboxyl transferase subunit beta (EC 2.1.3.15), 411 proteins: N(6)-carboxybiotinyl-L-lysyl-[protein] + acetyl-CoA = N(6)-biotinyl-L-lysyl-[protein] + malonyl-CoA
- Acetyl-coenzyme A carboxylase carboxyl transferase subunit beta, chloroplastic (EC 2.1.3.15), 74 proteins: N(6)-carboxybiotinyl-L-lysyl-[protein] + acetyl-CoA = N(6)-biotinyl-L-lysyl-[protein] + malonyl-CoA
- Acetyl-coenzyme A carboxylase carboxyl transferase subunits beta/alpha (EC 2.1.3.15), 9 proteins: N(6)-carboxybiotinyl-L-lysyl-[protein] + acetyl-CoA = N(6)-biotinyl-L-lysyl-[protein] + malonyl-CoA
- Biotin carboxylase (EC 6.3.4.14), 8 proteins: N(6)-biotinyl-L-lysyl-[protein] + hydrogencarbonate + ATP = N(6)-carboxybiotinyl-L-lysyl-[protein] + ADP + phosphate + H(+)
- Acetyl-coenzyme A carboxylase carboxyl transferase subunit beta 1 (EC 2.1.3.15), 8 proteins: N(6)-carboxybiotinyl-L-lysyl-[protein] + acetyl-CoA = N(6)-biotinyl-L-lysyl-[protein] + malonyl-CoA
- Acetyl-coenzyme A carboxylase carboxyl transferase subunit beta 2 (EC 2.1.3.15), 8 proteins: N(6)-carboxybiotinyl-L-lysyl-[protein] + acetyl-CoA = N(6)-biotinyl-L-lysyl-[protein] + malonyl-CoA
- Acetyl-CoA carboxylase 1 (EC 6.4.1.2), 5 proteins: hydrogencarbonate + acetyl-CoA + ATP = malonyl-CoA + ADP + phosphate + H(+)
- Acetyl-CoA carboxylase, mitochondrial (EC 6.4.1.2, 6.3.4.14), 5 proteins: hydrogencarbonate + acetyl-CoA + ATP = malonyl-CoA + ADP + phosphate + H(+); N(6)-biotinyl-L-lysyl-[protein] + hydrogencarbonate + ATP = N(6)-carboxybiotinyl-L-lysyl-[protein] + ADP + phosphate + H(+)
- Acetyl-CoA carboxylase (EC 6.4.1.2, 6.3.4.14), 4 proteins: hydrogencarbonate + acetyl-CoA + ATP = malonyl-CoA + ADP + phosphate + H(+); N(6)-biotinyl-L-lysyl-[protein] + hydrogencarbonate + ATP = N(6)-carboxybiotinyl-L-lysyl-[protein] + ADP + phosphate + H(+)
- Acetyl-CoA carboxylase 2 (EC 6.4.1.2), 2 proteins: hydrogencarbonate + acetyl-CoA + ATP = malonyl-CoA + ADP + phosphate + H(+)
- Acetyl-CoA carboxylase 1 (EC 6.4.1.2, 6.3.4.14), 2 proteins: hydrogencarbonate + acetyl-CoA + ATP = malonyl-CoA + ADP + phosphate + H(+); N(6)-biotinyl-L-lysyl-[protein] + hydrogencarbonate + ATP = N(6)-carboxybiotinyl-L-lysyl-[protein] + ADP + phosphate + H(+)
- Acetyl-CoA carboxylase 2 (EC 6.4.1.2, 6.3.4.14), 2 proteins: hydrogencarbonate + acetyl-CoA + ATP = malonyl-CoA + ADP + phosphate + H(+); N(6)-biotinyl-L-lysyl-[protein] + hydrogencarbonate + ATP = N(6)-carboxybiotinyl-L-lysyl-[protein] + ADP + phosphate + H(+)
- Acetyl-coenzyme A carboxylase carboxyl transferase subunit alpha, chloroplastic (EC 2.1.3.15), 2 proteins: N(6)-carboxybiotinyl-L-lysyl-[protein] + acetyl-CoA = N(6)-biotinyl-L-lysyl-[protein] + malonyl-CoA
- Acetyl-CoA carboxylase (EC 6.4.1.2), 1 protein: hydrogencarbonate + acetyl-CoA + ATP = malonyl-CoA + ADP + phosphate + H(+)
- Biotin carboxylase, chloroplastic (EC 6.3.4.14), 1 protein: N(6)-biotinyl-L-lysyl-[protein] + hydrogencarbonate + ATP = N(6)-carboxybiotinyl-L-lysyl-[protein] + ADP + phosphate + H(+)
- Acetyl-coenzyme A carboxylase carboxyl transferase subunit alpha 1 (EC 2.1.3.15), 1 protein: N(6)-carboxybiotinyl-L-lysyl-[protein] + acetyl-CoA = N(6)-biotinyl-L-lysyl-[protein] + malonyl-CoA
- Acetyl-coenzyme A carboxylase carboxyl transferase subunit alpha 2 (EC 2.1.3.15), 1 protein: N(6)-carboxybiotinyl-L-lysyl-[protein] + acetyl-CoA = N(6)-biotinyl-L-lysyl-[protein] + malonyl-CoA
- Biotin carboxylase 1 (EC 6.3.4.14), 1 protein: N(6)-biotinyl-L-lysyl-[protein] + hydrogencarbonate + ATP = N(6)-carboxybiotinyl-L-lysyl-[protein] + ADP + phosphate + H(+)
- Biotin carboxylase 2 (EC 6.3.4.14), 1 protein: N(6)-biotinyl-L-lysyl-[protein] + hydrogencarbonate + ATP = N(6)-carboxybiotinyl-L-lysyl-[protein] + ADP + phosphate + H(+)
- Biotin carboxylase 1, chloroplastic (EC 6.3.4.14), 1 protein: N(6)-biotinyl-L-lysyl-[protein] + hydrogencarbonate + ATP = N(6)-carboxybiotinyl-L-lysyl-[protein] + ADP + phosphate + H(+)
- Biotin carboxylase 2, chloroplastic (EC 6.3.4.14), 1 protein: N(6)-biotinyl-L-lysyl-[protein] + hydrogencarbonate + ATP = N(6)-carboxybiotinyl-L-lysyl-[protein] + ADP + phosphate + H(+)
- Acetyl-CoA carboxylase dmxL1 (EC 6.4.1.2, 6.3.4.14), 1 protein: hydrogencarbonate + acetyl-CoA + ATP = malonyl-CoA + ADP + phosphate + H(+); N(6)-biotinyl-L-lysyl-[protein] + hydrogencarbonate + ATP = N(6)-carboxybiotinyl-L-lysyl-[protein] + ADP + phosphate + H(+)

Pathway: malonyl-CoA biosynthesis (lipid metabolism).
